Type: protein
Organism: Homo sapiens

Curated causal relations that act on it:
- TRIM59 (Tripartite motif-containing protein 59) down-regulates the activity of [this protein] by binding.
  Evidence (PMID 22588174; Homo sapiens, HeLa cell, HEK-293T cell): In this study, we showed that one of the TRIM family ubiquitin ligases, TRIM59, interacts with [this protein] as an adaptor protein required for the TLR-mediated transduction pathway. The B-box and RING domains of TRIM59 are important for interaction with [this protein]. [this protein] enhances IPS-1-mediated IFN-Beta promoter activation. Luciferase reporter assays using reporter plasmids including NF-kappaB responsive element, interferon beta (IFN-beta) promoter and interferon-sensitive response element (ISRE) showed that overexpression of TRIM59 repressed their transcriptional activities, whereas knockdown of TRIM59 enhanced their transcriptional activities.
- TRAF6 (TNF receptor-associated factor 6) down-regulates the activity of [this protein] by ubiquitination.
  Evidence (PMID 21525932; Mus musculus): Here we demonstrate that engagement of a subset of Toll-like receptors (TLR1, TLR2 and TLR4) results in the recruitment of mitochondria to macrophage phagosomes and augments mROS production. This response involves translocation of a TLR signalling adaptor, tumour necrosis factor receptor-associated factor 6 (TRAF6), to mitochondria, where it engages the protein [this protein] (evolutionarily conserved signalling intermediate in Toll pathways), which is implicated in mitochondrial respiratory chain assembly. Interaction with TRAF6 leads to [this protein] ubiquitination and enrichment at the mitochondrial periphery, resulting in increased mitochondrial and cellular ROS generation

Regulated entity: ECSIT
Identifier: Q9BQ95
Protein name: Evolutionarily conserved signaling intermediate in Toll pathway, mitochondrial